SynGO synapse annotation of Dlgap2
GO-CAM causal activity model. Organism: Mus musculus.
Rationale: Figure1, DLGAP2/SAPAP2 is enriched in the PSD fraction. "For the comparative analysis of PSD fractions, equal protein amounts were analyzed by Western blotting with specific antibodies (Fig. 1, C and E). In contrast, SAPAP1 and Shank3 levels were only elevated in neocortical PSD preparations, whereas SAPAP2, SAPAP3, and IRSp53 concentrations were selectively increased in hippocampal PSD fractions prepared from knockout animals. 28/01/2021 Dnyanada: The paper does not comment on the specificity of the antibody used.. Experimental description: Biochemical preparation of PSDs from mouse brain Literal form M&M Biochemical Cell Fractionation, Antibodies, and Western Blot Analysis-From mouse cortices and hippocampi, cytosolic, synaptosome, and PSD fractions were prepared as essentially described (25), snap-frozen in liquid nitrogen, and stored at -80 °C. Glutathione S-transferase fusion proteins containing amino acid residues 722-776, 636-699, and 694-747 of rat SAPAP1 (GenBankTM accession number NP_075235), SAPAP2 (P97837), and SAPAP3 (AAS90634) were used to raise and affinity-purify custom rabbit polyclonal antisera 5280, 5281, and 5269 (Pineda, Berlin, Germany), respectively.
Gene products: Dlgap2

Annotated activities:
1. activity of Dlgap2 [cell fractionation, immunodetection assay, qualitative western immunoblotting: PMID 19640847]
   occurs in: postsynaptic density, intracellular component (part of glutamatergic synapse (part of cerebral cortex)) [PMID 19640847]